OTX1
Organism: Homo sapiens
Identifier: P32242
Protein name: Homeobox protein OTX1

Regulation collected from pathway and interaction resources:
SIX1 (Homeobox protein SIX1) activates OTX1 [SPIKE; PMID 14695375]
E2F4 (Transcription factor E2F4) regulates transcription of OTX1 [HTRIdb; PMID 17531812]
hsa-miR-4516 targets the mRNA of OTX1 [miRTarBase; PMID 32549762]
Binding partners, no direction known: CHIC2 [HPRD, HuRI, IntAct, SPIKE; PMID 16189514, 32296183]; COMP [HuRI, IntAct; PMID 25416956, 31515488, 32296183]; GRN [HINT, HuRI, IntAct; PMID 25910212, 25416956, 31515488, 32296183]; KRT81 [HuRI, IntAct; PMID 25416956, 32296183]; KRTAP1-3 [HuRI, IntAct; PMID 27107012, 32296183]; KRTAP1-5 [HuRI, IntAct; PMID 27107012, 32296183]; KRTAP10-11 [HuRI, IntAct; PMID 25416956, 32296183]; KRTAP10-5 [HuRI, IntAct; PMID 25416956, 32296183]; KRTAP10-8 [HuRI, IntAct; PMID 25416956, 32296183]; KRTAP10-9 [HuRI, IntAct; PMID 25416956, 32296183]; KRTAP12-2 [HuRI, IntAct; PMID 25416956, 32296183]; KRTAP12-4 [HuRI, IntAct; PMID 25416956, 32296183]; KRTAP3-2 [HuRI, IntAct; PMID 25416956, 31515488, 32296183]; KRTAP3-3 [HuRI, IntAct; PMID 25416956, 32296183]; KRTAP4-11 [HuRI, IntAct; PMID 25416956, 32296183]; KRTAP4-12 [HPRD, HuRI, IntAct, SPIKE; PMID 16189514, 25416956, 32296183, 16713569]; KRTAP5-6 [HuRI, IntAct; PMID 25416956, 32296183]; KRTAP5-9 [HuRI, IntAct; PMID 25416956, 32296183]; KRTAP9-2 [HuRI, IntAct; PMID 25416956, 32296183]; LCE2D [HuRI, IntAct; PMID 25416956, 32296183]; MDFI [HPRD, HuRI, IntAct, SPIKE; PMID 16189514, 19447967, 27107012, 30886144, 32296183, 16713569]; RBPMS [HPRD, IntAct, SPIKE; PMID 16189514, 25416956, 16713569]; RGS17 [HuRI, IntAct; PMID 25416956, 32296183]; RGS20 [HuRI, IntAct; PMID 21516116, 25416956, 31515488]; TNS2 [HuRI, IntAct; PMID 27107012, 32296183]; VWC2L [HuRI, IntAct; PMID 27107012, 32296183]

Intercellular roles and location: intracellular